Complex: RXRA-THRA complex
Species: Homo sapiens
Database: CORUM
Description: Retinoids bind to six distinct nuclear receptors in mammals, altering the transcriptional activity of these transcription factors from repressors to activators of gene expression. The retinoic acid receptors (RARs) and retinoid X receptors mediate both the organismal and cellular effects of intracellular retinoic acids. A strong synergism between RXRA and THRA was already seen when only thyroid hormone (T3) was added, whereas an optimal reporter gene response required the presence of both ligands, T3 and retinoic acid.
Synonyms: NR1A1-NR2B1 complex
Functions: nucleus; regulation of DNA-templated transcription; cellular response to retinoic acid; cellular response to thyroid hormone stimulus
Drugs: Using a CAT activity assay in HeLa cells it was shown that alitretinoin (9-cis retinoic acid) inhibits the activity of the RXRA-THRA complex (PMID: 14668324). Another study shows that at low retinoic acid concentrations RXRA can greatly enhance the transcriptional activity of THRA (PMID: 1310350). However, there is also the notion that DNA binding of TR/RXR heterodimers is not ligand-dependent (PMID: 17132849). Using electrophoretic supershift assays, it was shown that liothyronine (T3) activates DNA binding of the RARA-THRA complex (PMID: 1323763).
Cell line: in vitro
Purification: electrophoretic mobility shift assay
Reference: PMID 1310350

Subunits (2):
- RXRA (retinoid X receptor alpha): Retinoic acid receptor RXR-alpha
- THRA (thyroid hormone receptor alpha): Thyroid hormone receptor alpha
